propanethial S-oxide biosynthesis

Organisms with evidence: Allium ampeloprasum, Allium cepa
Source: MetaCyc

Identifier: PWY-5707
Synonyms: onion lachrymatory factor biosynthesis
Pathway class: Sulfur-Containing Secondary Compound Biosynthesis
Part of: superpathway of Allium flavor precursors
Expected taxonomic range: Allioideae
Expected taxonomic range: Allioideae
Key reactions: lachrymatory-factor synthase; isoalliin lyase
References: PMID 21905712, 5546155, 15652575, 12384686, 15234988, 10759524, 9799098, 19463015, 16010345, 17174334, 1385120

Summary:
General Background

Plants belonging to the Allioideae family have been valued both for flavor and medicinal purposes throughout the world. The domestic Alliums (such as onion, garlic, chives and leek) contain high concentrations of organic sulfur compounds especially in their bulbs and leaves. These compounds consist mostly of S-alkyl-L-cysteine S-oxides such as alliin, (+)-trans-isoalliin, and methiin, as well as γ-glutamyl peptides (together these compounds make up over 70% of the total sulfur in garlic [Lawson96]).

These compounds, which are found in the cytoplasm, are produced constitutively. The S-alkyl cysteine S-oxides are substrates for the alliinase enzymes ( EC 4.4.1.4, alliin lyase), which convert them to S-alkylsulfenates. However, the enzymes are kept in vacuoles, and are thus sequestered from their substrates [PMID 19463015]. Only when the tissue is injured, the alliinase enzymes are released from the vaculoes and interact with their substrates, producing S-alkylsulfenates. [PMID 16010345]. Once formed, S-alkylsulfenates are very active and tend to condense spontaneously, forming thiosulfinates [PMID 21905712]. Depending on the Allium species, and under differing conditions, the thiosulfinates can decompose to form additional sulfur constituents including diallyl, methyl allyl, and diethyl mono-, di-, tri-, tetra-, penta-, and hexasulfides, vinyldithiins, and (E)- and (Z)-ajoene [PMID 16010345].

In some species, dedicated enzymes commonly known as "lachrymatory-factor synthases" act on the S-alkylsulfenates rapidly, before they condense, producing volatile compounds that cause the eyes of animals to tear (lachrymatory factors) - a further defense mechanism against herbivory.

About This Pathway

Allium cepa (onion) contains S-methyl and S-propanoyl cysteine S-oxides and their S-1-propenyl derivatives, but not the S-2-propenyl(allyl) derivatives [PMID 9799098].

It is well known that when onions ( Allium cepa) are chopped, they release a volatile compound that causes tearing in animals. This compound, commonly referred to as a lachrymatory-factor, was shown to be (Z)-propanethial S-oxide [PMID 5546155].

(Z)-propanethial S-oxide is produced from (+)-trans-isoalliin by the action of two enzymes - alliinase and sulfenic acid isomerase (often referred to as lachrymatory-factor synthase) [PMID 12384686].

The path of synthesis of (+)-trans-isoalliin is still speculative. An early research paper reported that γ-glutamyl peptides are not the immediate precursors for its synthesis [Edwards97a]. However, later work has suggested that the pathway does involve γ glutamyl peptides, starting with glutathione and a carboxypropyl source. Radiolabeled L-valine has been shown to give rise to to radiolabeled methacrylate [Granroth70], and thus L-valine degradation is a potential source for the side group of the S-alk(en)yl-L-cysteine S-oxides [PMID 15234988, 15652575].

As described above, (+)-trans-isoalliin is constitutively present in the cytoplasm of onion cells, but is sequestered from the alliinase, which is kept in vacuoles. Upon injury alliinase is released, converting it to (E) 1-propenylsulfenate [PMID 10759524], which is rapidly converted to the lachrymatory-factor (Z)-propanethial S-oxide by sulfenic acid isomerase. In the absence of the enzyme, (E) 1-propenylsulfenate dimerizes spontaneously to form thiosulfinate [PMID 21905712].

Reaction steps:
1. glutathione + methylacrylyl-CoA + H2O => 2-(glutathion-S-yl)-2-carboxypropane + coenzyme A + H+ (EC 4.4.1.-; RXN-16193)
   no enzyme is linked to this step in the database
2. 2-(glutathion-S-yl)-2-carboxypropane + H2O => γ-L-glutamyl-(S)-2-carboxypropyl-L-cysteine + glycine (EC 3.4.16.-; RXN-16192)
   no enzyme is linked to this step in the database
3. γ-L-glutamyl-(S)-2-carboxypropyl-L-cysteine => γ-L-glutamyl-(S)-trans-1-propenyl-L-cysteine + formate (EC 4.1.99.-; RXN-16191)
   no enzyme is linked to this step in the database
4. γ-L-glutamyl-(S)-trans-1-propenyl-L-cysteine + H2O => L-glutamate + S-trans-1-propenyl-L-cysteine (EC 3.4.11.7; RXN-16190)
   no enzyme is linked to this step in the database
5. S-trans-1-propenyl-L-cysteine + oxygen + H2O => (+)-trans-isoalliin + hydrogen peroxide (EC 1.8.3.-; RXN-8910)
   no enzyme is linked to this step in the database
6. (+)-trans-isoalliin => (E) 1-propenylsulfenate + 2-aminoprop-2-enoate (EC 4.4.1.4; RXN-8909)
   enzyme: alliin lyase [Allium sativum], encoded by ALLASA1 (Q01594)
   enzyme: isoalliin lyase [Allium cepa], encoded by cysteine sulfoxide lyase (Q9M7L9)
7. (E) 1-propenylsulfenate => (Z)-propanethial S-oxide (EC 5.3.99.12; RXN-8911)
   enzyme: lachrymatory-factor synthase [Allium cepa], encoded by LFS (P59082)
8. 2 (E) 1-propenylsulfenate => thiosulfinate + H2O (RXN-8912; spontaneous)
   follows step 6
9. 2-aminoprop-2-enoate + H2O => pyruvate + ammonium (RXN-8899; spontaneous)

Genes (3): ALLASA1, cysteine sulfoxide lyase, LFS
